ModelSEED biochemistry: EC 1.1.-

51 reactions.

Pinocarveol => 2 H+ + Pinocarvone
  Pinocarveol dehydrogenase, rxn04268; EC 1.1.-.-; dG'0 -11.3 +/- 0.6 kcal/mol (eQuilibrator); KEGG R06405; not balanced as written (CI:2)
NAD + 3-Hydroxy-2,6-dimethyl-5-methylene-heptanoyl-CoA <=> NADH + H+ + 2,6-Dimethyl-5-methylene-3-oxo-heptanoyl-CoA
  3-Hydroxy-2,6-dimethyl-5-methylene-heptanoyl-CoA dehydrogenase, rxn04276; EC 1.1.-.-; dG'0 6.4 +/- 0.3 kcal/mol (eQuilibrator); KEGG R06413
Hydroxyquinol => 3 H+ + Hydroxybenzoquinone
  R06853, rxn04668; EC 1.1.-.-; KEGG R06853; not balanced as written (CI:2)
3 H+ + Hydroxybenzoquinone <=> H2O + Chinone
  R06854, rxn04669; EC 1.1.-.-; KEGG R06854; not balanced as written (CI:-2)
Naphthyl-2-hydroxymethyl-succinyl CoA => 2 H+ + Naphthyl-2-oxomethyl-succinyl-CoA
  R06907, rxn04716; EC 1.1.-.-; dG'0 -7.1 +/- 0.5 kcal/mol (eQuilibrator); KEGG R06907; not balanced as written (CI:2)
cis-1,2-Dihydroxy-1,2-dihydro-8-carboxynaphthalene => 2 H+ + 1,2-Dihydroxy-8-carboxynaphthalene
  R06920, rxn04729; EC 1.1.-.-; KEGG R06920; not balanced as written (CI:2)
1-Phenylethanol <=> (S)-1-Phenylethanol + 2 e-
  rxn06903, rxn06903; EC 1.1.-.-; not balanced as written (MI:R:2)
2,6-Dihydroxycyclohexane-1-carboxyl-CoA + A <=> 6-Oxo-2-hydroxycyclohexane-1-carboxyl-CoA + AH2
  R05583, rxn06939; EC 1.1.-.-; KEGG R05583; not balanced as written (MI:H:-2/N:-1/R:-1)
2-Hydroxy-4-isopropenylcyclohexane-1-carboxyl-CoA + A <=> 4-Isopropenyl-2-oxy-cyclohexanecarboxyl-CoA + AH2
  R06370, rxn07103; EC 1.1.-.-; KEGG R06370; not balanced as written (MI:H:-2/N:-1/R:-1)
O2 + Myrtenol + A <=> 2 H2O + Myrtenal + AH2
  Myrtenol dehydrogenase, rxn07106; EC 1.1.-.-; KEGG R06402; not balanced as written (MI:H:2/N:-1/R:-1)
Anthracene-9,10-dihydrodiol => 2 H+ + 9,10-Anthracenediol
  R07688, rxn07502; EC 1.1.-.-; KEGG R07688; not balanced as written (CI:2)
D-Lactate + Ubiquinone-8 => Pyruvate + Ubiquinol-8
  DLACTDEHYDROGFAD-RXN.c.metaexp.CPD-9956_UBIQUINONE-8, rxn08783; EC 1.1.-.-, 1.1.2.4, 1.1.5.-; MetaCyc DLACTDEHYDROGFAD-RXN; BiGG LDH_D2; Rhea 29079, 29080, 29081, 29082; also called D-lactate dehydrogenase
(S)-1-Phenylethanol <=> 2 H+ + Acetophenone + 2 e-
  (S)-1-phenylethanol:NAD+ oxidoreductase, rxn11652; EC 1.1.-.-, 1.1.1.311; KEGG R05352; MetaCyc RXN-1302; also called (S)-1-phenylethanol dehydrogenase; PED; not balanced as written (MI:R:2|CI:2)
4 H+ + dTDP-3,4-dioxo-2,6-dideoxy-L-glucose <=> dTDP-3-oxo-2,6-dideoxy-L-galactose
  TDP-4-keto-6-deoxyhexose 4-ketoreductase, rxn14231; EC 1.1.-.-; KEGG R08592; not balanced as written (CI:-2)
S-Adenosyl-L-methionine + 2-Deoxy-scyllo-inosamine => L-Methionine + H+ + 5'-Deoxyadenosine + 2-Deoxy-3-keto-scyllo-inosamine
  2-deoxy-scyllo-inosamine:S-adenosyl-L-methionine oxidoreductase (S-adenosyl-L-methionine cleaving), rxn15847; EC 1.1.-.-, 1.1.99.-, 1.1.99.38; KEGG R08893; MetaCyc RXN-13221; Rhea 34275, 34276, 34277, 34278; also called 2-deoxy-scyllo-inosamine dehydrogenase (SAM-dependent); 2-deoxy-scyllo-inosamine:S-adenosyl-L-methionine 1-oxidoreductase
Bis(4-hydroxyphenyl)methanol => 2 H+ + 4,4'-Dihydroxybenzophenone
  R09103, rxn15968; EC 1.1.-.-; dG'0 -7.4 +/- 0.5 kcal/mol (eQuilibrator); KEGG R09103; not balanced as written (CI:2)
Trichloroethanol => 2 H+ + Chloral
  R09149, rxn16011; EC 1.1.-.-; dG'0 -6.6 +/- 0.5 kcal/mol (eQuilibrator); KEGG R09149; not balanced as written (CI:2)
Chloral => Trichloroacetate
  R09150, rxn16012; EC 1.1.-.-; KEGG R09150; not balanced as written (MI:H:-1/O:1|CI:-1)
16-Hydroxypalmitate => 2 H+ + 16-Oxo-palmitate
  R09448, rxn16286; EC 1.1.-.-; dG'0 -6.6 +/- 0.5 kcal/mol (eQuilibrator); KEGG R09448; not balanced as written (CI:2)
18-Hydroxyoleate => 2 H+ + 18-Oxooleate
  R09455, rxn16293; EC 1.1.-.-; dG'0 -6.6 +/- 0.5 kcal/mol (eQuilibrator); KEGG R09455; not balanced as written (CI:2)
22-Hydroxydocosanoate => 2 H+ + 22-Oxo-docosanoate
  R09456, rxn16294; EC 1.1.-.-; dG'0 -6.6 +/- 0.5 kcal/mol (eQuilibrator); KEGG R09456; not balanced as written (CI:2)
D-Lactate + ETR-Quinones <=> Pyruvate + ETR-Quinols
  DLACTDEHYDROGFAD-RXN.c, rxn19575; EC 1.1.-.-; MetaCyc DLACTDEHYDROGFAD-RXN
D-Lactate + ETR-Quinones <=> Pyruvate + ETR-Quinols
  DLACTDEHYDROGFAD-RXN.p, rxn19601; EC 1.1.-.-; MetaCyc DLACTDEHYDROGFAD-RXN; obsolete duplicate of rxn19575, rxn27821
NAD + 2,5-Dichloro-2,5-cyclohexadiene-1,4-diol => NADH + H+ + 2,5-DCHQ
  LINC-RXN.c, rxn20042; EC 1.1.-.-; MetaCyc LINC-RXN
H2O + Acceptor + Citronellals <=> H+ + Citronellates + Donor-H2
  citronellal dehydrogenase, rxn22227; EC 1.1.-.-; MetaCyc RXN-11913; not balanced as written (CPDFORMERROR)
D-Lactate + ETR-Quinones <=> Pyruvate + ETR-Quinols
  DLACTDEHYDROGFAD-RXN.w, rxn27821; EC 1.1.-.-; MetaCyc DLACTDEHYDROGFAD-RXN; obsolete duplicate of rxn19575, rxn19601
3-hydroxy-indole-3-butyryl-CoA <=> 2 H+ + 3-keto-indole-3-butyryl-CoA
  RXN-9811.c, rxn28499; EC 1.1.-.-; not balanced as written (CI:2)
3-hydroxy-indole-3-butyryl-CoA <=> 2 H+ + 3-keto-indole-3-butyryl-CoA
  RXN-9811.x, rxn28500; EC 1.1.-.-; not balanced as written (CI:2); obsolete duplicate of rxn28499
1-Phenylethanol <=> 2 H+ + Acetophenone + 2 e-
  ketose-bisphosphate aldolase class-II family protein, rxn31281; EC 1.1.-.-; not balanced as written (MI:R:2|CI:2)
Naphthyl-2-hydroxymethyl-succinyl CoA => 2 H+ + Naphthyl-2-oxomethyl-succinyl-CoA
  -, rxn33086; EC 1.1.-.-; dG'0 -7.1 +/- 0.5 kcal/mol (eQuilibrator); KEGG R06907; not balanced as written (CI:2); obsolete duplicate of rxn04716
(S)-1-Phenylethanol <=> 2 H+ + Acetophenone + 2 e-
  -, rxn33277; EC 1.1.-.-, 1.1.1.311; KEGG R05352; MetaCyc RXN-1302; also called (S)-1-phenylethanol dehydrogenase; (S)-1-phenylethanol:NAD+ oxidoreductase; PED; not balanced as written (MI:R:2|CI:2); obsolete duplicate of rxn11652, rxn33280, rxn33291, rxn33292
(S)-1-Phenylethanol <=> 2 H+ + Acetophenone + 2 e-
  -, rxn33280; EC 1.1.-.-, 1.1.1.311; KEGG R05352; MetaCyc RXN-1302; also called (S)-1-phenylethanol dehydrogenase; (S)-1-phenylethanol:NAD+ oxidoreductase; PED; not balanced as written (MI:R:2|CI:2); obsolete duplicate of rxn11652, rxn33277, rxn33291, rxn33292
(S)-1-Phenylethanol <=> 2 H+ + Acetophenone + 2 e-
  -, rxn33291; EC 1.1.-.-, 1.1.1.311; KEGG R05352; MetaCyc RXN-1302; also called (S)-1-phenylethanol dehydrogenase; (S)-1-phenylethanol:NAD+ oxidoreductase; PED; not balanced as written (MI:R:2|CI:2); obsolete duplicate of rxn11652, rxn33277, rxn33280, rxn33292
(S)-1-Phenylethanol <=> 2 H+ + Acetophenone + 2 e-
  -, rxn33292; EC 1.1.-.-, 1.1.1.311; KEGG R05352; MetaCyc RXN-1302; also called (S)-1-phenylethanol dehydrogenase; (S)-1-phenylethanol:NAD+ oxidoreductase; PED; not balanced as written (MI:R:2|CI:2); obsolete duplicate of rxn11652, rxn33277, rxn33280, rxn33291
D-Lactate + Vitamin K1 <=> Pyruvate + Phytonadiol
  DLACTDEHYDROGFAD-RXN.c.metaexp.2-METHYL-3-PHYTYL-14-NAPHTHOQUINONE_CPD-12831, rxn36705; EC 1.1.-.-; MetaCyc DLACTDEHYDROGFAD-RXN
D-Lactate + 2-Demethylmenaquinone 8 <=> Pyruvate + 2-Demethylmenaquinol 8
  DLACTDEHYDROGFAD-RXN.c.metaexp.CPD-12115_DEMETHYLMENAQUINONE, rxn36706; EC 1.1.-.-; MetaCyc DLACTDEHYDROGFAD-RXN
D-Lactate + Ubiquinone-9 => Pyruvate + ubiquinol(9)
  DLACTDEHYDROGFAD-RXN.c.metaexp.CPD-9957_UBIQUINONE-9, rxn36707; EC 1.1.-.-; MetaCyc DLACTDEHYDROGFAD-RXN
D-Lactate + Ubidecarenone => Pyruvate + ubiquinol(10)
  DLACTDEHYDROGFAD-RXN.c.metaexp.CPD-9958_UBIQUINONE-10, rxn36708; EC 1.1.-.-; MetaCyc DLACTDEHYDROGFAD-RXN
D-Lactate + Vitamin K1 <=> Pyruvate + Phytonadiol
  DLACTDEHYDROGFAD-RXN.p.metaexp.2-METHYL-3-PHYTYL-14-NAPHTHOQUINONE_CPD-12831, rxn36709; EC 1.1.-.-; MetaCyc DLACTDEHYDROGFAD-RXN; obsolete duplicate of rxn36705, rxn37595
D-Lactate + 2-Demethylmenaquinone 8 <=> Pyruvate + 2-Demethylmenaquinol 8
  DLACTDEHYDROGFAD-RXN.p.metaexp.CPD-12115_DEMETHYLMENAQUINONE, rxn36710; EC 1.1.-.-; MetaCyc DLACTDEHYDROGFAD-RXN; obsolete duplicate of rxn36706
D-Lactate + Ubiquinone-8 => Pyruvate + Ubiquinol-8
  DLACTDEHYDROGFAD-RXN.p.metaexp.CPD-9956_UBIQUINONE-8, rxn36711; EC 1.1.-.-, 1.1.2.4, 1.1.5.-; MetaCyc DLACTDEHYDROGFAD-RXN; BiGG LDH_D2; Rhea 29079, 29080, 29081, 29082; also called D-lactate dehydrogenase; obsolete duplicate of rxn08783, rxn37677
D-Lactate + Ubiquinone-9 => Pyruvate + ubiquinol(9)
  DLACTDEHYDROGFAD-RXN.p.metaexp.CPD-9957_UBIQUINONE-9, rxn36712; EC 1.1.-.-; MetaCyc DLACTDEHYDROGFAD-RXN; obsolete duplicate of rxn36707, rxn37596
D-Lactate + Ubidecarenone => Pyruvate + ubiquinol(10)
  DLACTDEHYDROGFAD-RXN.p.metaexp.CPD-9958_UBIQUINONE-10, rxn36713; EC 1.1.-.-; MetaCyc DLACTDEHYDROGFAD-RXN; obsolete duplicate of rxn36708
2 H+ + D-Lactate + Plastoquinone A <=> Pyruvate + plastoquinol A
  DLACTDEHYDROGFAD-RXN.c.plantexp.CPDQT-459_PLASTOQUINONE-9, rxn37593; EC 1.1.-.-
D-Lactate + Ubiquinone-8 <=> Pyruvate + ubiquinol(8)
  DLACTDEHYDROGFAD-RXN.c.plantexp.UBIQUINOL-8_UBIQUINONE-8, rxn37594; EC 1.1.-.-
D-Lactate + Vitamin K1 <=> Pyruvate + Phytonadiol
  DLACTDEHYDROGFAD-RXN.w.plantexp.2-METHYL-3-PHYTYL-14-NAPHTHOQUINONE_CPD-12831, rxn37595; EC 1.1.-.-; MetaCyc DLACTDEHYDROGFAD-RXN; obsolete duplicate of rxn36705, rxn36709
D-Lactate + Ubiquinone-9 => Pyruvate + ubiquinol(9)
  DLACTDEHYDROGFAD-RXN.w.plantexp.CPD-9957_UBIQUINONE-9, rxn37596; EC 1.1.-.-; MetaCyc DLACTDEHYDROGFAD-RXN; obsolete duplicate of rxn36707, rxn36712
2 H+ + D-Lactate + Plastoquinone A <=> Pyruvate + plastoquinol A
  DLACTDEHYDROGFAD-RXN.w.plantexp.CPDQT-459_PLASTOQUINONE-9, rxn37597; EC 1.1.-.-; obsolete duplicate of rxn37593
D-Lactate + Ubiquinone-8 <=> Pyruvate + ubiquinol(8)
  DLACTDEHYDROGFAD-RXN.w.plantexp.UBIQUINOL-8_UBIQUINONE-8, rxn37598; EC 1.1.-.-; obsolete duplicate of rxn37594
D-Lactate + Ubiquinone-8 => Pyruvate + Ubiquinol-8
  DLACTDEHYDROGFAD-RXN.w.araexp.CPD-9956_UBIQUINONE-8, rxn37677; EC 1.1.-.-, 1.1.2.4, 1.1.5.-; MetaCyc DLACTDEHYDROGFAD-RXN; BiGG LDH_D2; Rhea 29079, 29080, 29081, 29082; also called D-lactate dehydrogenase; obsolete duplicate of rxn08783, rxn36711
4-(3-pyridyl)-butanoate + Acceptor <=> 4-(3-pyridyl)-3-butenoate + Donor-H2
  unnamed reaction, rxn40769; EC 1.1.-.-; MetaCyc RXN66-144; not balanced as written (CPDFORMERROR)